Pathway figure: Synthesis and catabolism of uridine
Paper: The Role of Uridine in Health and Disease. Congkuan Song, et al. J Inflamm Res. 2025;18(NA). PMC12318844, F1
Possible Homo sapiens genes, matched automatically to the figure's text: CAD, DHODH, OMP, UCK2

Caption: The synthesis and catabolism of uridine. (A) De novo synthesis; (B) salvage pathway, ENTs: the SLC29 family balanced nucleoside transporters; CNTs: the SLC28 family concentrated nucleoside transporters; (C) catabolism
